Curated chemical-gene interactions, Comparative Toxicogenomics Database
Organism: Mus musculus

The compound results in decreased activity of protein:
- Abcc1 (PMID 15694464)

Interactions in context:
- the compound promotes the reaction [Oleanolic Acid results in increased expression of AKP3 protein] (PMID 39030772)
- the compound inhibits the reaction [Ovalbumin results in increased expression of CCL11 mRNA] (PMID 12794006)
- the compound inhibits the reaction [Ovalbumin results in increased expression of CCL12 mRNA] (PMID 12794006)
- the compound inhibits the reaction [Ovalbumin results in increased expression of CCL2 mRNA] (PMID 12794006)
- the compound binds to and results in decreased activity of CYSLTR1 protein (PMID 11705452)
- the compound inhibits the reaction [Leukotriene D4 binds to CYSLTR1 protein] (PMID 11705452)
- the compound inhibits the reaction [Ovalbumin results in increased expression of EPX protein] (PMID 12794006)
- the compound promotes the reaction [Oleanolic Acid results in increased expression of GOT1 protein] (PMID 39030772)
- the compound promotes the reaction [Oleanolic Acid results in increased expression of GPT protein] (PMID 39030772)
- the compound inhibits the reaction [Ovalbumin results in increased expression of IL13 mRNA] (PMID 12794006)
- the compound inhibits the reaction [Bleomycin results in increased expression of IL1B protein] (PMID 17118201)
- the compound inhibits the reaction [Ovalbumin results in increased expression of IL4 mRNA] (PMID 12794006)
- the compound inhibits the reaction [Bleomycin results in increased activity of MPO protein] (PMID 17118201)
- the compound inhibits the reaction [Ovalbumin results in increased expression of MPO protein] (PMID 12794006)
- the compound inhibits the reaction [Ovalbumin results in increased expression of MUC5AC mRNA] (PMID 12794006)
- the compound inhibits the reaction [Ovalbumin results in increased expression of MUC5AC protein] (PMID 12794006)
- the compound inhibits the reaction [Bleomycin results in increased expression of TNF protein] (PMID 17118201)

Effects on cell and tissue processes:
- the compound inhibits the reaction [sulforaphane inhibits the reaction [Mechlorethamine results in decreased cell population proliferation]], in Keratinocytes (PMID 26454883)
- the compound promotes the reaction [Oleanolic Acid results in increased negative regulation of bile acid secretion], in Blood, Serum (PMID 39030772)

Compound: verlukast (MeSH C059141)
